Canonical Wnt/Beta-catenin signaling pathway: OFF state
Functional inhibition of β-catenin-mediatedWnt signaling by intracellular VHHantibodies. Laura E Newnham, et al. MAbs. 2015 Jan-Feb;7(1):180-191. PMC4622660, Figure 1

Canonical Wnt/β-catenin signaling pathway: OFF state. In the absence of Wnt, β-catenin (β-cat) is constantly turned over by the destruction complex. The destruction complex is assembled and maintained by scaffolding proteins Axin and APC. While associated with this complex, β-catenin is sequentially phosphorylated by CK1 and GSK3; phosphorylated β-catenin is recognized by the E3 ubiquitin ligase complex (β-Trcp) and degraded. ON state. Wnt binding to LRP5/6 and Frizzled cell surface Wnt co-receptors initiates canonical signaling, leading to the recruitment of Dishevelled (Dvl) and release of β-catenin from the degradation complex. β-catenin translocates to the nucleus where it binds to the TCF complex. Wnt target genes are actively transcribed. Points of modulation by potential therapeutic molecules are shown in blue for activating molecules and red for inhibitory molecules.

Candidate Homo sapiens genes, from OCR of the figure and alias matching: CTNNB1, LRP6, LRP5, CAT, TANK, APC, MT-CO2, MYC
